Organism: Mus musculus
Source: TRRUST v2
Content: regulatory links found by sentence-based text mining and checked by hand

Activated targets (2):
- Mnx1 (motor neuron and pancreas homeobox 1): PMID 14729487
- Pdx1 (pancreatic and duodenal homeobox 1): PMID 14729487

Repressed targets (1):
- Pax6 (paired box 6): PMID 10364449

Targets, direction not stated (1):
- Ins2 (insulin II): PMID 10601637

Transcription factor: Pax4 (paired box 4)
